Text mining of the figure suggests these Homo sapiens genes: SIRT1, PPARA, YY1, ULK1, SIRT3

Caption: PGC-1α is activated via post-transcriptional phosphorylation by AMPK or by deacetylation via SIRT1 in response to nutrient deprivation. Induction or activation of the coactivator can enhance mitochondrial biogenesis and oxidative function through the coactivation of multiple transcription factors involved in respiratory gene expression (see ). PGC-1α activation may also promote an antioxidant environment by coactivating ERRα to induce SIRT3, a mitochondrial sirtuin that has been implicated in ROS detoxification. In addition, AMPK promotes autophagy through direct phosphorylation of ULK1 or suppression of the TORC1 kinase complex. Inhibition of the TORC1 pathway also has been shown to have a negative effect on senescence. Increased autophagy, enhanced ROS detoxification and inhibition of TORC1 are all associated with health and longevity. Under conditions of caloric excess, SRC-3 induces GCN5 which inactivates PGC-1α through acetylation.
Paper: Transcriptional integration of mitochondrial biogenesis. Richard C. Scarpulla, et al. Trends Endocrinol Metab. ;23(9):459-466. PMC3580164, Figure 3
Pathway figure: Transcriptional integration of mitochondrial biogenesis
